Reaction: succinyl-CoA + CO2 + 2 Ferredoxin (reduced) 2[4Fe-4S] = 2-oxoglutarate + CoA + 2 Ferredoxin (oxidized) 2[4Fe-4S]
Not balanced or not checked.

The same reaction in each source database:
- BiGG: CO2 CO2 + H+ + Succinyl-CoA + 2 Ferredoxin (reduced) 2[4Fe-4S] = 2-Oxoglutarate + Coenzyme A + 2 Ferredoxin (oxidized) 2[4Fe-4S]
- ModelSEED: CoA + 2-Oxoglutarate + 2 ferredoxin (oxidized) 2[4Fe-4S] = CO2 + H+ + Succinyl-CoA + 2 ferredoxin (reduced) 2[4Fe-4S]

Names: 2-oxoglutarate synthase (reversible); OORr

Source identifiers: BiGG OORr, ModelSEED rxn10585
MetaNetX MNXR188598
